LPS lipid A biosynthesis in Rhizobium leguminosarum

Class: Bacterial outer membrane biogenesis

Member: Lipid A 4'-phosphatase, gene lpxF, UniProt Q1WDN2, EC 3.1.-.-
  Location: Cell inner membrane; Multi-pass membrane protein
  Function: Removes the 4'-phosphate moiety from lipid IV(A) (a tetraacylated precursor of lipid A).
  Evidence for the pathway: curator inference
